LrcF, Peptidase, clostripain-family (MITE MITE0000208; genpept XMN14533.1)

Plays a role in internal macrocyclization of lariocidin leading to congeners lariocidin B but mechanism is not yet elucidated.

Reaction 1: hydrolysis. C-terminal cleavage of glycin from lassopeptide
  CC(C)[C@H](NC(=O)CNC(=O)[C@H](CCCNC(=N)N)NC(=O)CNC(=O)[C@H](Cc1ccccc1)NC(=O)[C@H](CCCCN)NC(=O)CNC(=O)[C@@H]1CC(=O)N[C@@H](CO)C(=O)N[C@@H](CCCCN)C(=O)N[C@@H](CCCCN)C(=O)N[C@@H](CO)C(=O)N[C@@H](CCCCN)C(=O)N2CCC[C@H]2C(=O)NCC(=O)N1)C(=O)N[C@@H](CCCCN)C(=O)N[C@@H](CCCNC(=N)N)C(=O)NCC(=O)O => CC(C)[C@@H]1NC(=O)CNC(=O)[C@H](CCCNC(=N)N)NC(=O)CNC(=O)[C@H](Cc2ccccc2)NC(=O)[C@H](CCCCN)NC(=O)CNC(=O)[C@@H]2CC(=O)N[C@@H](CO)C(=O)N[C@@H](CCCCNC(=O)CNC(=O)[C@H](CCCNC(=N)N)NC(=O)[C@H](CCCCN)NC1=O)C(=O)N[C@@H](CCCCN)C(=O)N[C@@H](CO)C(=O)N[C@@H](CCCCN)C(=O)N1CCC[C@H]1C(=O)NCC(=O)N2 (Cleavage of C-terminal glycin cyclicized lariocidin A lassopeptide, resulting in lariocidin C)
  reaction SMARTS: [#6:1]-[#6:2](/[#6@@:4](-[#6:107](-[#7:109]\[#6@:110](-[#6:116](-[#7:118]/[#6@:119](-[#6:127](-[#7:129]-[#6:130]-[#6:131](-[#8:133])=[#8:132])=[#8:128])-[#6:120]-[#6:121]-[#6:122]-[#7:123]-[#6:124](-[#7:126])=[#7:125])=[#8:117])-[#6:111]-[#6:112]-[#6:113]-[#6:114]-[#7:115])=[#8:108])-[#7:5]-[#6:6](-[#6:8]-[#7:9]-[#6:10](/[#6@@:12](-[#7:20]-[#6:21](-[#6:23]-[#7:24]-[#6:25](\[#6@@:27](-[#7:35]-[#6:36](\[#6@@:38](-[#7:44]-[#6:45](-[#6:47]-[#7:48]-[#6:49](\[#6@:51]1-[#7:56]-[#6:57](-[#6:59]-[#7:60]-[#6:61](/[#6@:63]2-[#7:67](-[#6:68](\[#6@@:70](-[#7:76]-[#6:77](/[#6@@:79](-[#7:82]-[#6:83](\[#6@@:85](-[#7:91]-[#6:92](/[#6@@:94](-[#7:100]-[#6:101](-[#6@@:103](/[#7:104]-[#6:53](=[#8:54])-[#6:52]-1)-[#6:105]-[#8:106])=[#8:102])-[#6:95]-[#6:96]-[#6:97]-[#6:98]-[#7:99])=[#8:93])-[#6:86]-[#6:87]-[#6:88]-[#6:89]-[#7:90])=[#8:84])-[#6:80]-[#8:81])=[#8:78])-[#6:71]-[#6:72]-[#6:73]-[#6:74]-[#7:75])=[#8:69])-[#6:66]-[#6:65]-[#6:64]-2)=[#8:62])=[#8:58])=[#8:50])=[#8:46])-[#6:39]-[#6:40]-[#6:41]-[#6:42]-[#7:43])=[#8:37])-[#6:28]-[#6:29]1:[#6:34]:[#6:33]:[#6:32]:[#6:31]:[#6:30]:1)=[#8:26])=[#8:22])-[#6:13]-[#6:14]-[#6:15]-[#7:16]-[#6:17](-[#7:19])=[#7:18])=[#8:11])=[#8:7])-[#6:3]>>[#6:3]-[#6:2](/[#6@:4]1-[#6:107](-[#7:109]\[#6@:110](-[#6:116](-[#7:118]/[#6@:119](-[#6:127](-[#7:129]-[#6:130]-[#6:131](-[#7:99]-[#6:98]-[#6:97]-[#6:96]-[#6:95]-[#6@@:94]2-[#7:100]-[#6:101](-[#6@@:103](/[#7:104]-[#6:53](=[#8:54])-[#6:52]-[#6@:51](-[#7:56]-[#6:57](-[#6:59]-[#7:60]-[#6:61](/[#6@:63]3-[#7:67](-[#6:68](\[#6@@:70](-[#7:76]-[#6:77](/[#6@@:79](-[#7:82]-[#6:83](\[#6@@:85](-[#7:91]-[#6:92]/2=[#8:93])-[#6:86]-[#6:87]-[#6:88]-[#6:89]-[#7:90])=[#8:84])-[#6:80]-[#8:81])=[#8:78])-[#6:71]-[#6:72]-[#6:73]-[#6:74]-[#7:75])=[#8:69])-[#6:66]-[#6:65]-[#6:64]-3)=[#8:62])=[#8:58])\[#6:49](=[#8:50])-[#7:48]-[#6:47]-[#6:45](=[#8:46])-[#7:44]-[#6@@:38](-[#6:39]-[#6:40]-[#6:41]-[#6:42]-[#7:43])\[#6:36](=[#8:37])-[#7:35]-[#6@@:27](-[#6:28]-[#6:29]2:[#6:34]:[#6:33]:[#6:32]:[#6:31]:[#6:30]:2)\[#6:25](=[#8:26])-[#7:24]-[#6:23]-[#6:21](=[#8:22])-[#7:20]-[#6@@:12](-[#6:13]-[#6:14]-[#6:15]-[#7:16]-[#6:17](-[#7:19])=[#7:18])/[#6:10](=[#8:11])-[#7:9]-[#6:8]-[#6:6](=[#8:7])-[#7:5]-1)-[#6:105]-[#8:106])=[#8:102])=[#8:132])=[#8:128])-[#6:120]-[#6:121]-[#6:122]-[#7:123]-[#6:124](-[#7:126])=[#7:125])=[#8:117])-[#6:111]-[#6:112]-[#6:113]-[#6:114]-[#7:115])=[#8:108])-[#6:1]
  evidence: Heterologous expression, Knock-out studies; doi:10.1038/s41586-025-08723-7

References: doi:10.1038/s41586-025-08723-7